Relations of Homo sapiens SF3B3 in Comparative Toxicogenomics Database, through Pathway Commons
Pathway Commons computed the links between genes from records about chemicals. Many just mean that two genes share a chemical or a treatment in the cited papers.

SF3B3 has its expression controlled by TP53 [PMID 15016801].
SF3B3 has its state changed by ABCB1 [PMID 15112361, 21798748]; AQP7 [PMID 11972053, 32406909]; AQP9 [PMID 11972053, 19341753, 32406909]; AS3MT [PMID 28537708, 32406909]; CTSL [PMID 23968587, 32406909]; GSTO1 [PMID 16930657, 32406909]; PNP [PMID 12928150, 19248796, 32406909]; SLC22A1 [PMID 21798748, 24947867]; SLCO1A2 [PMID 21798748, 24947867]; SLCO1B1 [PMID 16479312, 21798748, 24947867, 32406909]; SLCO1B3 [PMID 21798748, 24947867]; SLCO2A1 [PMID 21798748, 24947867]; SLCO2B1 [PMID 21798748, 24947867]; SLCO5A1 [PMID 21798748, 24947867].
SF3B3 is affected by (Z)-3-butylidenephthalide [PMID 23770345]; 1-chloro-2,4-dinitrobenzene; 5-fluorouracil; Bisphenol B [PMID 34186270]; Cuprizon [PMID 34122009]; Enterolactone [PMID 19167446]; FR900359 [PMID 37730182]; N(alpha)-methyl-L-tryptophan [PMID 31054353]; aflatoxin B1 [PMID 21641981]; arsenite(3-) [PMID 32406909]; atrazine [PMID 22378314]; benzatropine [PMID 34122009]; benzo[a]pyrene [PMID 27901495]; benzo[a]pyrene diol epoxide I [PMID 19150397]; bisphenol A [PMID 31601247]; clozapine [PMID 34122009]; cobalt dichloride [PMID 19320972, 19376846]; coumestrol [PMID 19167446]; cylindrospermopsin [PMID 24921660]; dicrotophos [PMID 28302478]; doxorubicin [PMID 29385562]; ivermectin [PMID 32959892]; lead(0) [PMID 19921347]; methotrexate [PMID 17400583]; methylmercury chloride [PMID 28001369].
SF3B3 is affected by nickel atom [PMID 23195993]; ozone [PMID 35430440]; paracetamol [PMID 21420995, 33387578]; perfluorooctanoic acid [PMID 26879310]; polycyclic arene [PMID 22579512]; quercetin; ribonucleotide; sodium arsenite [PMID 34032870]; valproic acid [PMID 19101580, 25979313, 29154799].
SF3B3 is in a complex with G3BP1.